EC 2.7.7.7: DNA-directed DNA polymerase (part 1 of 2)

Other names: DNA-dependent DNA polymerase; DNA nucleotidyltransferase (DNA-directed)
Class: Transferases (EC 2.-.-.-) > Transferring phosphorus-containing groups (EC 2.7.-.-) > Nucleotidyltransferases (EC 2.7.7.-)
Reaction catalysed:
- DNA(n) + a 2'-deoxyribonucleoside 5'-triphosphate = DNA(n+1) + diphosphate
Rhea reactions: DNA(n) + a 2'-deoxyribonucleoside 5'-triphosphate = DNA(n+1) + diphosphate (RHEA:22508)
Comments:
- Catalyzes DNA-template-directed extension of the 3'-end of a DNA strand by one nucleotide at a time.
- Cannot initiate a chain de novo.
- Requires a primer which may be DNA or RNA.
- See also EC 2.7.7.49.
Cofactors recorded on its proteins: Mg(2+) (410), Mn(2+) (49), [4Fe-4S] cluster (37), Zn(2+) (1)

Swiss-Prot proteins (1076 in 684 organisms):
- AKV murine leukemia virus (AKR (endogenous) murine leukemia virus): pol (P03356)
- Acanthamoeba polyphaga mimivirus (APMV): MIMI_L318 (Q7T6Y4), POLB (Q5UQR0)
- Acetivibrio thermocellus (strain ATCC 27405 / DSM 1237 / JCM 9322 / NBRC 103400 / NCIMB 10682 / NRRL B-4536 / VPI 7372) (Clostridium thermocellum): dinB (A3DH61)
- Acidianus bottle-shaped virus (isolate Italy/Pozzuoli) (ABV): ORF653 (A4ZU91)
- Acinetobacter baylyi (strain ATCC 33305 / BD413 / ADP1): dinB (Q6FFG4)
- Actinobacillus pleuropneumoniae serotype 3 (strain JL03): dinB (B0BPX9)
- Actinobacillus pleuropneumoniae serotype 5b (strain L20): dinB (A3N148)
- Acyrthosiphon pisum secondary endosymbiont phage 1 (Bacteriophage APSE-1): 45 (Q9T1Q3)
- Aeromonas hydrophila subsp. hydrophila (strain ATCC 7966 / DSM 30187 / BCRC 13018 / CCUG 14551 / JCM 1027 / KCTC 2358 / NCIMB 9240 / NCTC 8049): dinB (A0KHD5)
- Aeropyrum pernix (strain ATCC 700893 / DSM 11879 / JCM 9820 / NBRC 100138 / K1): polA (O93745), polB (O93746)
- African swine fever virus (isolate Pig/Kenya/KEN-50/1950) (ASFV): Ken-109 (P0C986), Ken-102 (P0C974)
- African swine fever virus (isolate Pig/Portugal/Lis 60/1960) (ASFV): DPOL (P43139)
- African swine fever virus (isolate Tick/Malawi/Lil 20-1/1983) (ASFV): Mal-105 (P0C984), Mal-098 (P0C972)
- African swine fever virus (isolate Tick/South Africa/Pretoriuskop Pr4/1996) (ASFV): Pret-109 (P0C983), DPOL (P0C971)
- African swine fever virus (isolate Warthog/Namibia/Wart80/1980) (ASFV): War-107 (P0C985), War-100 (P0C973)
- African swine fever virus (strain Badajoz 1971 Vero-adapted) (Ba71V) (ASFV): Ba71V-97 (P42494), DPOL (P42489)
- Agaricus bitorquis (Pavement mushroom) (Psalliota bitorquis): P30322
- Agrobacterium fabrum (strain C58 / ATCC 33970) (Agrobacterium tumefaciens (strain C58)): dnaE2-1 (Q8UAY9), dnaE2-2 (Q8UKK2), dnaE2-3 (Q8U642), dinB1 (Q8UFV3), dinB2 (Q8UJK7)
- Akkermansia muciniphila (strain ATCC BAA-835 / DSM 22959 / JCM 33894 / BCRC 81048 / CCUG 64013 / CIP 107961 / Muc): dinB (B2UKN1)
- Alcelaphine herpesvirus 1 (strain C500) (AlHV-1) (Malignant catarrhal fever virus): 9 (O36363)
- Alkalilimnicola ehrlichii (strain ATCC BAA-1101 / DSM 17681 / MLHE-1): dnaE2 (Q0A9G3), dinB (Q0A4X2)
- Alkaliphilus oremlandii (strain OhILAs) (Clostridium oremlandii (strain OhILAs)): dinB (A8MGJ5)
- Anaeromyxobacter dehalogenans (strain 2CP-C): dnaE2 (Q2IIA8)
- Anaeromyxobacter dehalogenans (strain ATCC BAA-258 / DSM 21875 / 2CP-1): dnaE2 (B8JAF5)
- Anaeromyxobacter sp. (strain K): dnaE2 (B4UDQ9)
- Aquifex aeolicus (strain VF5): polA (O67779), dnaE (O67125), dnaQ (O67074), holA (O67189)
- Arabidopsis thaliana (Mouse-ear cress): POLD1 (Q9LVN7), POLD2 (O48520), POL2A (F4HW04), POL2B (F4IFN6), POLA (Q9FHA3), POLL (Q9FNY4), POLH (Q8H2D5), POLIA (F4I6M1), POLIB (Q84ND9), POLK (Q6JDV7), REV3 (Q766Z3)
- Archaeoglobus fulgidus (strain ATCC 49558 / DSM 4304 / JCM 9628 / NBRC 100126 / VC-16): polC (O28552), polB (O28484), pol (O29753)
- Arctic squirrel hepatitis virus (ASHV): P (Q64898)
- Aromatoleum aromaticum (strain DSM 19018 / LMG 30748 / EbN1) (Azoarcus sp. (strain EbN1)): dnaE2 (Q5P4A4)
- Ascobolus immersus: P22374
- Aspergillus fumigatus (strain ATCC MYA-4609 / CBS 101355 / FGSC A1100 / Af293) (Neosartorya fumigata): pol2 (Q4WXH8)
- Aspergillus nidulans (strain FGSC A4 / ATCC 38163 / CBS 112.46 / NRRL 194 / M139) (Emericella nidulans): pol2 (O93845)
- Autographa californica nuclear polyhedrosis virus (AcMNPV): POL (P18131)
- Avian leukosis virus (ALV): pol (Q7SQ98)
- Avian leukosis virus subgroup A (isolate RSA) (ALV-A RSA): gag-pol (Q04095)
- Avian reticuloendotheliosis virus: pol (P03360)
- Azoarcus olearius: dnaE2 (A1KCL7)
- Baboon endogenous virus (strain M7): pol (P10272)
- Bacillus anthracis: dinB (Q81M86)
- Bacillus caldotenax: polA (Q04957)
- Bacillus cereus (strain ATCC 14579 / DSM 31 / CCUG 7414 / JCM 2152 / NBRC 15305 / NCIMB 9373 / NCTC 2599 / NRRL B-3711): polC (Q819Y5), dinB (Q818U9)
- Bacillus cereus (strain ZK / E33L): dinB (Q635E0)
- Bacillus phage B103 (Bacteriophage B103): 2 (Q37882)
- Bacillus phage M2 (Bacteriophage M2): G (P19894)
- Bacillus phage Nf (Bacteriophage Nf): 2 (B7SSM2)
- Bacillus phage PZA (Bacteriophage PZA): 2 (P06950)
- Bacillus phage SP01 (Bacteriophage SP01): 31 (P30314)
- Bacillus phage SP02 (Bacteriophage SP02): L (P06225)
- Bacillus phage SPbeta (Bacillus phage SPBc2) (Bacteriophage SP-beta): O64146
- Bacillus phage phi29 (Bacteriophage phi-29): 2 (P03680)
- Bacillus subtilis (strain 168): polA (O34996), dnaE (O34623), dnaX (P09122), polC (P13267), dinB1 (P54545), dinB2 (P54560), holA (P54459), holB (P37540), polX (P94544), yorL (O31902)
- Bacillus velezensis (strain DSM 23117 / BGSC 10A6 / LMG 26770 / FZB42) (Bacillus amyloliquefaciens subsp. plantarum): dinB (A7Z6F3)
- Bacteroides fragilis (strain YCH46): dinB (Q64X95)
- Bdellovibrio bacteriovorus (strain ATCC 15356 / DSM 50701 / NCIMB 9529 / HD100): dnaE2 (Q6MQS6)
- Bombyx mori nuclear polyhedrosis virus (BmNPV): POL (P41712)
- Bordetella bronchiseptica (strain ATCC BAA-588 / NCTC 13252 / RB50) (Alcaligenes bronchisepticus): dnaE2 (Q7WHW8)
- Bordetella parapertussis (strain 12822 / ATCC BAA-587 / NCTC 13253): dnaE2 (Q7W9W1)
- Borreliella burgdorferi (strain ATCC 35210 / DSM 4680 / CIP 102532 / B31) (Borrelia burgdorferi): polA (O51498), dnaE (O51526)
- Bos taurus (Bovine): POLD1 (P28339), POLB (Q27958), PRIMPOL (Q08DZ8)
- Bovine adenovirus 2 (BAdV-2) (Mastadenovirus bos2): POL (O72539)
- Bovine adenovirus B serotype 3 (BAdV-3) (Mastadenovirus bos3): POL (O72540)
- Bovine immunodeficiency virus (strain R29) (BIV) (Bovine immunodeficiency-like virus): gag-pol (P19560)
- Bovine leukemia virus (isolate Australian) (BLV): pol (P25059)
- Bovine leukemia virus (isolate Japanese BLV-1) (BLV): pol (P03361)
- Bradyrhizobium diazoefficiens (strain JCM 10833 / BCRC 13528 / IAM 13628 / NBRC 14792 / USDA 110): dnaE2 (Q89QU8)
- Bradyrhizobium sp. (strain ORS 278): dnaE2 (A4YRD9)
- Brucella abortus biovar 1 (strain 9-941): dnaE2 (Q57FU7)
- Brucella melitensis biotype 1 (strain ATCC 23456 / CCUG 17765 / NCTC 10094 / 16M): dnaE2 (Q8YEK2), dinB (Q8YC76)
- Brucella suis biovar 1 (strain 1330): dnaE2 (Q8G381), dinB (Q8FW50)
- Buchnera aphidicola subsp. Acyrthosiphon pisum (strain APS) (Acyrthosiphon pisum symbiotic bacterium): dnaE (P57332), dnaQ (P57337), dnaX (P57553), holA (P57520), holB (P57435)
- Buchnera aphidicola subsp. Baizongia pistaciae (strain Bp): dnaE (Q89AN8), dnaQ (Q89AN3), dnaX (Q89A95), holA (Q89AC0), holB (Q89AG8)
- Buchnera aphidicola subsp. Schizaphis graminum (strain Sg): dnaE (Q8K9S3), dnaQ (Q08880), dnaX (Q8K983), holA (Q8K9B8), holB (Q8K9J2)
- Burkholderia mallei (strain ATCC 23344): dnaE2 (Q62F99)
- Burkholderia pseudomallei (strain K96243): dnaE2 (Q63XR8)
- Caenorhabditis elegans: pold-1 (P90829), pold-2 (Q19366), polq-1 (A0FLQ6), polk-1 (P34409)
- Caldanaerobacter subterraneus subsp. tengcongensis (strain DSM 15242 / JCM 11007 / NBRC 100824 / MB4) (Thermoanaerobacter tengcongensis): polC (Q8RA32), dinB (P58965)
- Caldicellulosiruptor bescii (strain ATCC BAA-1888 / DSM 6725 / KCTC 15123 / Z-1320) (Anaerocellum thermophilum): polA (Q59156)
- Campylobacter jejuni subsp. jejuni serotype O:2 (strain ATCC 700819 / NCTC 11168): dnaE (Q9PPI9)
- Candida albicans (Yeast): POL3 (P46588)
- Candida glabrata (strain ATCC 2001 / BCRC 20586 / JCM 3761 / NBRC 0622 / NRRL Y-65 / CBS 138) (Yeast) (Nakaseomyces glabratus): POL2 (Q6FNY7)
- Canine adenovirus serotype 1 (strain CLL) (CAdV-1) (Canine adenovirus 1 (strain CLL)): POL (Q65946)
- Canine adenovirus serotype 2 (strain Toronto A 26-61) (CAdV-2) (Canine adenovirus 2 (strain Toronto A 26-61)): POL (P87553)
- Carboxydothermus hydrogenoformans (strain ATCC BAA-161 / DSM 6008 / Z-2901): dinB (Q3ABL2)
- Cas-Br-E murine leukemia virus: gag-pol (P08361)
- Caulobacter vibrioides (strain ATCC 19089 / CIP 103742 / CB 15) (Caulobacter crescentus): dnaE2 (Q9A3J3), dnaE1 (Q9A700), dinB (Q9A5I1)
- Caulobacter vibrioides (strain NA1000 / CB15N) (Caulobacter crescentus): dnaE2 (B8H427), dnaE1 (B8GWS6)
- Cenarchaeum symbiosum (strain A): polC (A0RYM0)
- Chimpanzee hepatitis B virus (isolate United Kingdom/LSH/1988) (HBVcpz): P (P12900)
- Chlamydia muridarum (strain MoPn / Nigg): dnaE (Q9PJJ7)
- Chlamydia pneumoniae (Chlamydophila pneumoniae): dnaE (Q9Z7N8)
- Chlamydia trachomatis serovar D (strain ATCC VR-885 / DSM 19411 / UW-3/Cx): dnaE (O84549)
- Chloroflexus aurantiacus (strain ATCC 29366 / DSM 635 / J-10-fl): polA (O08307)
- Choristoneura biennis entomopoxvirus (CbEPV): POL (P30319)
- Choristoneura fumiferana nuclear polyhedrosis virus (CfMNPV): POL (Q90162)
- Chrysochromulina ericina virus (CeV01): dpo (A7U6F1)
- Citrobacter koseri (strain ATCC BAA-895 / CDC 4225-83 / SGSC4696): dinB (A8AKQ2)
- Claviceps purpurea (Ergot fungus) (Sphacelia segetum): P22373
- Clostridioides difficile (strain 630) (Peptoclostridium difficile): dinB (Q18A91)
- Clostridium acetobutylicum (strain ATCC 824 / DSM 792 / JCM 1419 / IAM 19013 / LMG 5710 / NBRC 13948 / NRRL B-527 / VKM B-1787 / 2291 / W): dinB (Q97MB3)
- Clostridium kluyveri (strain ATCC 8527 / DSM 555 / NBRC 12016 / NCIMB 10680 / K1): dinB (A5N2U5)
- Clostridium perfringens (strain 13 / Type A): polC (Q8XJR3), dinB (Q8XK37)
- Clostridium perfringens (strain ATCC 13124 / DSM 756 / JCM 1290 / NCIMB 6125 / NCTC 8237 / Type A): dinB (Q0TQ38)
- Clostridium perfringens (strain SM101 / Type A): dinB (Q0SSQ2)
- Clostridium tetani (strain Massachusetts / E88): polC (Q895K2)
- Colwellia psychrerythraea (strain 34H / ATCC BAA-681) (Vibrio psychroerythus): dinB (Q487H6)
- Corynebacterium diphtheriae (strain ATCC 700971 / NCTC 13129 / Biotype gravis): dnaE2 (Q6NJ04), dinB (Q6NGD8)
- Corynebacterium efficiens (strain DSM 44549 / YS-314 / AJ 12310 / JCM 11189 / NBRC 100395): dnaE2 (Q8FRX6)
- Corynebacterium glutamicum (strain ATCC 13032 / DSM 20300 / JCM 1318 / BCRC 11384 / CCUG 27702 / LMG 3730 / NBRC 12168 / NCIMB 10025 / NRRL B-2784 / 534): dnaE2 (Q6M7C6), dinB (Q8NNP4)
- Corynebacterium glutamicum (strain R): dinB (A4QFK8)
- Corynebacterium jeikeium (strain K411): dnaE2 (Q4JTH1)
- Cronobacter sakazakii (strain ATCC BAA-894) (Enterobacter sakazakii): dinB (A7MEN4)
- Cryptococcus deneoformans (strain B-3501A) (Cryptococcus neoformans var. neoformans serotype D): POL2 (P0CN27)
- Cryptococcus deneoformans (strain JEC21 / ATCC MYA-565) (Cryptococcus neoformans var. neoformans serotype D): POL2 (P0CN26)
- Cutibacterium acnes (strain DSM 16379 / KPA171202) (Propionibacterium acnes): dnaE2 (Q6A780), dinB (Q6A763)
- Danio rerio (Zebrafish) (Brachydanio rerio): polb (Q6DRD3), primpol (Q32PL8)
- Debaryomyces hansenii (strain ATCC 36239 / CBS 767 / BCRC 21394 / JCM 1990 / NBRC 0083 / IGC 2968) (Yeast) (Torulaspora hansenii): POL2 (Q6BNG2)
- Dechloromonas aromatica (strain RCB): dnaE2 (Q47EP3)
- Dehalococcoides mccartyi (strain ATCC BAA-2100 / JCM 16839 / KCTC 5957 / BAV1): dinB (A5FSS1)
- Dehalococcoides mccartyi (strain ATCC BAA-2266 / KCTC 15142 / 195) (Dehalococcoides ethenogenes (strain 195)): dinB (Q3ZAI3)
- Dehalococcoides mccartyi (strain CBDB1): dinB (Q3ZWB2)
- Deinococcus radiodurans (strain ATCC 13939 / DSM 20539 / JCM 16871 / CCUG 27074 / LMG 4051 / NBRC 15346 / NCIMB 9279 / VKM B-1422 / R1): polA (P52027), dnaE (Q9RX08)
- Desulfatibacillum aliphaticivorans: dinB (B8FBE8)
- Desulfotalea psychrophila (strain LSv54 / DSM 12343): dinB (Q6AL48)
- Desulfurococcus sp. (strain Tok): pol (Q7SIG7)
- Dictyostelium discoideum (Social amoeba): pold1 (Q54N97), pole (Q54RD4), pola1 (Q54SV8)
- Drosophila melanogaster (Fruit fly): PolD1 (P54358), PolE1 (Q9VCN1), PolG1 (Q27607), PolA1 (P26019), PolQ (O18475), PolZ1 (Q9GSR1), PolH (Q9VNX1), PolI (Q9VHV1)
- Duck hepatitis B virus (isolate Shanghai/DHBVQCA34) (DHBV): P (Q66403)
- Duck hepatitis B virus (isolate brown Shanghai duck S5) (DHBV): P (P17192)
- Duck hepatitis B virus (isolate white Shanghai duck S31) (DHBV): P (P17193)
- Duck hepatitis B virus (strain China) (DHBV): P (P30028)
- Duck hepatitis B virus (strain Germany/DHBV-3) (DHBV): P (P0C691)
- Duck hepatitis B virus (strain United States/DHBV-16) (DHBV): P (P03162)
- Ectopseudomonas mendocina (strain ymp) (Pseudomonas mendocina): dnaE2 (A4XTN0), dinB (A4XT24)
- Elephantid herpesvirus 1 (isolate Asian elephant/Berlin/Kiba/1998) (EIHV-1) (Elephant endotheliotropic herpesvirus): Q9DKT8
- Enterobacter sp. (strain 638): dinB (A4W6W8)
- Enterobacteria phage PRD1 (Bacteriophage PRD1): I (P10479)
- Enterobacteria phage T3 (Bacteriophage T3): 5 (P20311)
- Enterobacteria phage T4 (Bacteriophage T4): 43 (P04415)
- Epstein-Barr virus (strain AG876) (HHV-4) (Human herpesvirus 4): BALF5 (Q1HVC1)
- Epstein-Barr virus (strain B95-8) (HHV-4) (Human herpesvirus 4): BALF5 (P03198)
- Equine herpesvirus 1 (strain Ab4p) (EHV-1) (Equine abortion virus): 30 (P28858)
- Equine herpesvirus 1 (strain V592) (EHV-1) (Equine abortion virus): 30 (Q6S6P1)
- Equine herpesvirus 2 (strain 86/87) (EHV-2): 9 (P52367)
- Eremothecium gossypii (strain ATCC 10895 / CBS 109.51 / FGSC 9923 / NRRL Y-1056) (Yeast) (Ashbya gossypii): POL2 (Q752B8)
- Escherichia coli: pi-polB (P0DPS1)
- Escherichia coli (strain ATCC 8739 / DSM 1576 / NBRC 3972 / NCIMB 8545 / WDCM 00012 / Crooks): dinB (B1J100)
- Escherichia coli (strain K12): polA (P00582), polB (P21189), dnaE (P10443), dnaQ (P03007), dnaX (P06710), dinB (Q47155), holA (P28630), holB (P28631), holC (P28905), holD (P28632), holE (P0ABS8)
- Escherichia coli (strain UTI89 / UPEC): dinB (Q1RFU0)
- Escherichia coli O139:H28 (strain E24377A / ETEC): dinB (A7ZHZ2)
- Escherichia coli O157:H7: dnaE (Q8X8X5), dinB (Q8X7Q1), holE (P0ABT0)
- Escherichia coli O1:K1 / APEC: dinB (A1A7U2)
- Escherichia coli O6:H1 (strain CFT073 / ATCC 700928 / UPEC): dnaE (Q8FL05), dinB (P59477), holE (P0ABS9)
- Escherichia coli O6:K15:H31 (strain 536 / UPEC): dinB (Q0TL85)
- Escherichia coli O9:H4 (strain HS): dinB (A7ZWJ6)
- Escherichia fergusonii: dinB (P58963)
- Escherichia phage Phieco32 (Escherichia coli phage phi32): 53 (B0FIL5)
- Escherichia phage RB69 (Bacteriophage RB69): 43 (Q38087)
- Escherichia phage T5 (Enterobacteria phage T5): T5.122 (P19822)
- Escherichia phage T7 (Bacteriophage T7): 5 (P00581)
- Exiguobacterium artemiae (strain DSM 17290 / CCUG 55495 / CIP 109462 / JCM 13490 / 255-15) (Exiguobacterium sibiricum): dinB (B1YK83)
- Feline endogenous virus ECE1: pol (P31792)
- Feline foamy virus (FFV) (Feline syncytial virus): pol (O93209)
- Feline leukemia virus: pol (P10273)
- Fowl adenovirus A serotype 1 (strain CELO / Phelps) (FAdV-1) (Avian adenovirus gal1 (strain Phelps)): POL (Q64751)
- Fowlpox virus (strain NVSL) (FPV): POL (P21402)
- Francisella philomiragia subsp. philomiragia (strain ATCC 25017 / CCUG 19701 / FSC 153 / O#319-036): dinB (B0TZS5)
- Francisella tularensis subsp. holarctica (strain FTNF002-00 / FTA): dinB (A7NC07)
- Francisella tularensis subsp. holarctica (strain LVS): dinB (Q2A3L2)
- Francisella tularensis subsp. holarctica (strain OSU18): dinB (Q0BM23)
- Francisella tularensis subsp. mediasiatica (strain FSC147): dinB (B2SH34)
- Francisella tularensis subsp. novicida (strain ATCC 15482 / CCUG 33449 / U112): dinB (A0Q6K9)
- Friend murine leukemia virus (isolate 57) (FrMLV): pol (P26810)
- Friend murine leukemia virus (isolate FB29) (FrMLV): pol (P26809)
- Friend murine leukemia virus (isolate PVC-211) (FrMLV): pol (P26808)
- Frog virus 3 (isolate Goorha) (FV-3): FV3-060R (Q6GZR5)
- Fusobacterium nucleatum subsp. nucleatum (strain ATCC 25586 / DSM 15643 / BCRC 10681 / CIP 101130 / JCM 8532 / KCTC 2640 / LMG 13131 / VPI 4355): dinB (Q8REB0)
- Gallid herpesvirus 2 (strain Chicken/Md5/ATCC VR-987) (GaHV-2) (Marek's disease herpesvirus type 1): MDV043 (Q9E6N9)
- Gallus gallus (Chicken): POLG (Q92076), PRIMPOL (A0A3Q2TTB3)
- Geobacillus stearothermophilus (Bacillus stearothermophilus): polA (P52026)
- Gibbon ape leukemia virus (GALV): pol (P21414)
- Gibbon hepatitis B virus subtype ayw3q (isolate Hope) (HBVgbn): P (P87744)
- Gillisella ampelina (strain ATCC BAA-846 / DSM 112012 / S4) (Agrobacterium vitis): dnaE2 (B9JWL2)
- Glaesserella parasuis serovar 5 (strain SH0165) (Haemophilus parasuis): dinB (B8F542)
- Gluconobacter oxydans (strain 621H) (Gluconobacter suboxydans): dnaE2 (Q5HXU1), dinB (Q5FSM8)
- Glycine max (Soybean) (Glycine hispida): POLD1 (O48901)
- Gorilla hepatitis B virus (isolate Cameroon/gor97) (HBVgor): P (Q9YPV8)
- Ground squirrel hepatitis virus (strain 27) (GSHV): P (P03161)
- Guinea pig cytomegalovirus (strain 22122) (GPCMV): UL54 (Q69025)
- Haemophilus influenzae (strain ATCC 51907 / DSM 11121 / KW20 / Rd): polA (P43741), dnaE (P43743), dnaQ (P43745), dnaX (P43746), holA (P43747), holB (P43748), holC (P43749), holD (P43750)
- Hahella chejuensis (strain KCTC 2396): dnaE2 (Q2SJZ6)
- Halalkalibacterium halodurans (strain ATCC BAA-125 / DSM 18197 / FERM 7344 / JCM 9153 / C-125) (Bacillus halodurans): dnaE (Q9K838), polC (Q9KA72), dinB1 (Q9KCU7), dinB2 (Q9K9A8)
- Haloarcula marismortui (strain ATCC 43049 / DSM 3752 / JCM 8966 / VKM B-1809) (Halobacterium marismortui): polC (Q5UZ40)
- Halobacterium salinarum (strain ATCC 29341 / DSM 671 / R1): polB (B0R7U1), dbh (B0R4P0)
- Halobacterium salinarum (strain ATCC 700922 / JCM 11081 / NRC-1) (Halobacterium halobium): polC (Q9HMX8), polB (Q9HMR7), dbh (Q9HQT4)
- Haloquadratum walsbyi (strain DSM 16790 / HBSQ001): polC (Q18ER3)
- Halorhodospira halophila (strain DSM 244 / SL1) (Ectothiorhodospira halophila (strain DSM 244 / SL1)): dinB (A1WY69)
- Hamster intracisternal a-particle H18 (IAP-H18): pol (P04026)
- Helicobacter pylori (strain ATCC 700392 / 26695) (Campylobacter pylori): polA (P56105), dnaE (P56157)
- Helicobacter pylori (strain J99 / ATCC 700824) (Campylobacter pylori J99): polA (Q9ZJE9), dnaE (Q9ZJF9)
- Heliothis virescens ascovirus 3e (HvAV-3e): ORF1 (A4KX57)
- Hepatitis B virus genotype A1 subtype adw (isolate Philippines/pFDW294/1988) (HBV-A): P (Q02314)
- Hepatitis B virus genotype A1 subtype adw2 (isolate South Africa/84/2001) (HBV-A): P (Q91C36)
- Hepatitis B virus genotype A2 (isolate Japan/11D11HCCW/1998) (HBV-A): P (O91533)
- Hepatitis B virus genotype A2 subtype adw (isolate Japan/Nishioka/1983) (HBV-A): P (P03158)
- Hepatitis B virus genotype A2 subtype adw2 (isolate Germany/991/1990) (HBV-A): P (P17100)
- Hepatitis B virus genotype A2 subtype adw2 (strain Rutter 1979) (HBV-A): P (P03159)
- Hepatitis B virus genotype A3 (isolate Cameroon/CMR711/1994) (HBV-A): P (Q4R1R9)
- Hepatitis B virus genotype A3 (isolate Cameroon/CMR983/1994) (HBV-A): P (Q4R1S7)
- Hepatitis B virus genotype B/C subtype adw (isolate Okinawa/pODW282/1998) (HBV-B): P (P17395)
- Hepatitis B virus genotype B1 (isolate Japan/Ry30/2002) (HBV-B): P (P0C676)
- Hepatitis B virus genotype B1 (isolate Japan/Yamagata-2/1998) (HBV-B): P (Q9QBF1)
- Hepatitis B virus genotype B1 subtype adw (isolate Japan/pJDW233/1988) (HBV-B): P (P17394)
- Hepatitis B virus genotype B2 (isolate Indonesia/pIDW420/1988) (HBV-B): P (P17393)
- Hepatitis B virus genotype B2 (isolate Vietnam/16091/1992) (HBV-B): P (Q9PX62)
- Hepatitis B virus genotype B2 (isolate Vietnam/9873/1997) (HBV-B): P (Q9QAB8)
- Hepatitis B virus genotype B2 subtype adw (isolate China/patient4/1996) (HBV-B): P (Q67925)
- Hepatitis B virus genotype C (isolate Vietnam/3270/2000) (HBV-C): P (Q9E6S5)
- Hepatitis B virus genotype C subtype ad (isolate Japan/S-179/1988) (HBV-C): P (P03157)
- Hepatitis B virus genotype C subtype adr (isolate Japan/A4/1994) (HBV-C): P (Q81165)
- Hepatitis B virus genotype C subtype adr (isolate Japan/Nishioka/1983) (HBV-C): P (P0C688)
- Hepatitis B virus genotype C subtype adr (isolate Korea/Kim/1989) (HBV-C): P (P31870)
- Hepatitis B virus genotype C subtype adr (strain Japan/adr4/1983) (HBV-C): P (P12933)
- Hepatitis B virus genotype C subtype ar (isolate Japan/S-207/1988) (HBV-C): P (Q9YZR5)
- Hepatitis B virus genotype C subtype ayr (isolate Human/Japan/Okamoto/-) (HBV-C): P (Q69028)
- Hepatitis B virus genotype C subtype ayw (isolate Australia/AustRC/1992) (HBV-C): P (P0C690)
- Hepatitis B virus genotype C subtype ayw (isolate China/Tibet127/2002) (HBV-C): P (Q913A7)
- Hepatitis B virus genotype D (isolate France/alpha1/1989) (HBV-D): P (P24024)
- Hepatitis B virus genotype D (isolate Germany/1-91/1991) (HBV-D): P (O56655)
- Hepatitis B virus genotype D subtype adw (isolate United Kingdom/adyw/1979) (HBV-D): P (P03155)
- Hepatitis B virus genotype D subtype ayw (isolate Australia/AustKW/1991) (HBV-D): P (P0C679)
- Hepatitis B virus genotype D subtype ayw (isolate France/Tiollais/1979) (HBV-D): P (P03156)
- Hepatitis B virus genotype D subtype ayw (isolate Italy/CI/1992) (HBV-D): P (Q67878)
- Hepatitis B virus genotype D subtype ayw (isolate Japan/JYW796/1988) (HBV-D): P (Q9QMI1)
- Hepatitis B virus genotype E (isolate Chimpanzee/Ch195/1999) (HBV-E): P (Q9QAW8)
- Hepatitis B virus genotype E (isolate Cote d'Ivoire/ABI-129/2003) (HBV-E): P (Q80IU7)
- Hepatitis B virus genotype E (isolate Cote d'Ivoire/ABI-212/2003) (HBV-E): P (Q80IU4)
- Hepatitis B virus genotype E subtype ayw4 (isolate Kou) (HBV-E): P (Q69602)
- Hepatitis B virus genotype F1 (isolate Argentina/sa11/2000) (HBV-F): P (Q99HS4)
- Hepatitis B virus genotype F1 subtype adw4 (isolate El Salvador/1116Sal/1997) (HBV-F): P (Q8JMY4)
- Hepatitis B virus genotype F2 (isolate Argentina/sa16/2000) (HBV-F): P (Q99HR5)
- Hepatitis B virus genotype F2 (isolate Brazil/w4B) (HBV-F): P (Q05486)
- Hepatitis B virus genotype F2 subtype adw4q (isolate Senegal/9203) (HBV-F): P (Q69605)
- Hepatitis B virus genotype G (isolate IG29227/2000) (HBV-G): P (Q9IBI4)
- Hepatitis B virus genotype G (isolate United States/USG17/2002) (HBV-G): P (Q8QZQ2)
- Hepatitis B virus genotype H (isolate United States/LAS2523/2002) (HBV-H): P (Q8JMY7)
- Hepatitis B virus genotype H subtype adw4 (isolate Nicaragua/1853Nic/1997) (HBV-H): P (Q8JN08)
- Hepatitis B virus genotype H subtype adw4 (isolate Nicaragua/2928Nic/1997) (HBV-H): P (Q8JMZ7)
- Heron hepatitis B virus (HHBV): P (P13846)
- His1 virus (isolate Australia/Victoria) (His1V) (Haloarcula hispanica virus 1): Q25BI3
- Homo sapiens (Human): POLD1 (P28340), POLE (Q07864), POLG (P54098), POLA1 (P09884), POLB (P06746), POLL (Q9UGP5), POLM (Q9NP87), POLN (Q7Z5Q5), POLQ (O75417), ERVK-9 (P63128), POLH (Q9Y253), POLI (Q9UNA4), POLK (Q9UBT6), PRIMPOL (Q96LW4), REV3L (O60673)
- Human T-cell leukemia virus 1 (isolate Caribbea HS-35 subtype A) (HTLV-1): gag-pro-pol (P14078)
- Human T-cell leukemia virus 1 (isolate Melanesia mel5 subtype C) (HTLV-1): gag-pro-pol (P0C211)
- Human T-cell leukemia virus 1 (strain Japan ATK-1 subtype A) (HTLV-1): gag-pro-pol (P03362)
- Human T-cell leukemia virus 2 (HTLV-2): gag-pro-pol (P03363)
- Human T-cell leukemia virus 3 (strain 2026ND) (HTLV-3): gag-pro-pol (Q0R5R2)
- Human T-cell leukemia virus 3 (strain Pyl43) (HTLV-3): gag-pro-pol (Q4U0X6)
- Human adenovirus A serotype 12 (HAdV-12) (Human adenovirus 12): POL (P06538)
- Human adenovirus B serotype 7 (HAdV-7) (Human adenovirus 7): POL (P05664)
- Human adenovirus C serotype 2 (HAdV-2) (Human adenovirus 2): POL (P03261)
- Human adenovirus C serotype 5 (HAdV-5) (Human adenovirus 5): POL (P04495)
- Human adenovirus E serotype 4 (HAdV-4) (Human adenovirus 4): POL (P87503)
- Human adenovirus F serotype 40 (HAdV-40) (Human adenovirus 40): POL (P48311)
- Human cytomegalovirus (strain AD169) (HHV-5) (Human herpesvirus 5): UL54 (P08546)
- Human cytomegalovirus (strain Merlin) (HHV-5) (Human herpesvirus 5): UL54 (Q6SW77)
- Human herpesvirus 1 (strain 17) (HHV-1) (Human herpes simplex virus 1): UL30 (P04293)
- Human herpesvirus 1 (strain Angelotti) (HHV-1) (Human herpes simplex virus 1): UL30 (P07917)
- Human herpesvirus 1 (strain KOS) (HHV-1) (Human herpes simplex virus 1): UL30 (P04292)
- Human herpesvirus 1 (strain SC16) (HHV-1) (Human herpes simplex virus 1): UL30 (P09854)
- Human herpesvirus 2 (strain 186) (HHV-2) (Human herpes simplex virus 2): UL30 (P07918)
- Human herpesvirus 2 (strain HG52) (HHV-2) (Human herpes simplex virus 2): UL30 (P89453)
- Human herpesvirus 4 (strain GD1) (HHV-4): BALF5 (Q3KSP1)
- Human herpesvirus 6A (strain Uganda-1102) (HHV-6 variant A) (Human B lymphotropic virus): U38 (P28857)
- Human herpesvirus 6B (strain Z29) (HHV-6 variant B) (Human B lymphotropic virus): U38 (Q9QJ32)
- Human herpesvirus 7 (strain JI) (HHV-7) (Human T lymphotropic virus): U38 (P52342)
- Human herpesvirus 8 type P (isolate GK18) (HHV-8) (Kaposi's sarcoma-associated herpesvirus): ORF9 (Q2HRD0)
- Human immunodeficiency virus type 1 group M subtype A (isolate MAL) (HIV-1): gag-pol (P04588)
- Human immunodeficiency virus type 1 group M subtype A (isolate U455) (HIV-1): gag-pol (P24740)
- Human immunodeficiency virus type 1 group M subtype B (isolate ARV2/SF2) (HIV-1): gag-pol (P03369)
- Human immunodeficiency virus type 1 group M subtype B (isolate BH10) (HIV-1): gag-pol (P03366)
- Human immunodeficiency virus type 1 group M subtype B (isolate BH5) (HIV-1): gag-pol (P04587)
- Human immunodeficiency virus type 1 group M subtype B (isolate BRU/LAI) (HIV-1): gag-pol (P03367)
- Human immunodeficiency virus type 1 group M subtype B (isolate HXB2) (HIV-1): gag-pol (P04585)
- Human immunodeficiency virus type 1 group M subtype B (isolate JRCSF) (HIV-1): gag-pol (P20875)
- Human immunodeficiency virus type 1 group M subtype B (isolate LW123) (HIV-1): gag-pol (P0C6F2)
- Human immunodeficiency virus type 1 group M subtype B (isolate MN) (HIV-1): gag-pol (P05961)
- Human immunodeficiency virus type 1 group M subtype B (isolate NY5) (HIV-1): gag-pol (P12497)
- Human immunodeficiency virus type 1 group M subtype B (isolate OYI) (HIV-1): gag-pol (P20892)
- Human immunodeficiency virus type 1 group M subtype B (isolate RF/HAT3) (HIV-1): gag-pol (P05959)
- Human immunodeficiency virus type 1 group M subtype B (isolate YU-2) (HIV-1): gag-pol (P35963)
- Human immunodeficiency virus type 1 group M subtype B (strain 89.6) (HIV-1): gag-pol (Q73368)
- Human immunodeficiency virus type 1 group M subtype C (isolate 92BR025) (HIV-1): gag-pol (O12158)
- Human immunodeficiency virus type 1 group M subtype C (isolate ETH2220) (HIV-1): gag-pol (Q75002)
- Human immunodeficiency virus type 1 group M subtype D (isolate ELI) (HIV-1): gag-pol (P04589)
- Human immunodeficiency virus type 1 group M subtype D (isolate NDK) (HIV-1): gag-pol (P18802)
- Human immunodeficiency virus type 1 group M subtype D (isolate Z2/CDC-Z34) (HIV-1): gag-pol (P12499)
- Human immunodeficiency virus type 1 group M subtype F1 (isolate 93BR020) (HIV-1): gag-pol (O89290)
- Human immunodeficiency virus type 1 group M subtype F1 (isolate VI850) (HIV-1): gag-pol (Q9QSR3)
- Human immunodeficiency virus type 1 group M subtype F2 (isolate MP255) (HIV-1): gag-pol (Q9QBZ5)
- Human immunodeficiency virus type 1 group M subtype F2 (isolate MP257) (HIV-1): gag-pol (Q9QBZ1)
- Human immunodeficiency virus type 1 group M subtype G (isolate 92NG083) (HIV-1): gag-pol (O41798)
- Human immunodeficiency virus type 1 group M subtype G (isolate SE6165) (HIV-1): gag-pol (O89940)
- Human immunodeficiency virus type 1 group M subtype H (isolate 90CF056) (HIV-1): gag-pol (O93215)
- Human immunodeficiency virus type 1 group M subtype H (isolate VI991) (HIV-1): gag-pol (Q9Q720)
- Human immunodeficiency virus type 1 group M subtype J (isolate SE9173) (HIV-1): gag-pol (Q9WC63)
- Human immunodeficiency virus type 1 group M subtype J (isolate SE9280) (HIV-1): gag-pol (Q9WC54)
- Human immunodeficiency virus type 1 group M subtype K (isolate 96CM-MP535) (HIV-1): gag-pol (Q9QBY3)
- Human immunodeficiency virus type 1 group M subtype K (isolate 97ZR-EQTB11) (HIV-1): gag-pol (Q9QBZ9)
- Human immunodeficiency virus type 1 group N (isolate YBF106) (HIV-1): gag-pol (Q9IDV9)
- Human immunodeficiency virus type 1 group N (isolate YBF30) (HIV-1): gag-pol (O91080)
- Human immunodeficiency virus type 1 group O (isolate ANT70) (HIV-1): gag-pol (Q77373)
- Human immunodeficiency virus type 1 group O (isolate MVP5180) (HIV-1): gag-pol (Q79666)
- Human immunodeficiency virus type 2 subtype A (isolate BEN) (HIV-2): gag-pol (P18096)
- Human immunodeficiency virus type 2 subtype A (isolate CAM2) (HIV-2): gag-pol (P24107)
- Human immunodeficiency virus type 2 subtype A (isolate D194) (HIV-2): gag-pol (P17757)
- Human immunodeficiency virus type 2 subtype A (isolate Ghana-1) (HIV-2): gag-pol (P18042)
- Human immunodeficiency virus type 2 subtype A (isolate KR) (HIV-2): gag-pol (Q74120)
- Human immunodeficiency virus type 2 subtype A (isolate NIH-Z) (HIV-2): gag-pol (P05962)
- Human immunodeficiency virus type 2 subtype A (isolate ROD) (HIV-2): gag-pol (P04584)
- Human immunodeficiency virus type 2 subtype A (isolate SBLISY) (HIV-2): gag-pol (P12451)
- Human immunodeficiency virus type 2 subtype A (isolate ST) (HIV-2): gag-pol (P20876)
- Human immunodeficiency virus type 2 subtype B (isolate D205) (HIV-2): gag-pol (P15833)
- Human immunodeficiency virus type 2 subtype B (isolate EHO) (HIV-2): gag-pol (Q89928)
- Human immunodeficiency virus type 2 subtype B (isolate UC1) (HIV-2): gag-pol (Q76634)
- Human spumaretrovirus (SFVcpz(hu)) (Human foamy virus): pol (P14350)
- Ictalurid herpesvirus 1 (strain Auburn) (IcHV-1) (Channel catfish herpesvirus): 57/58 (P28859)
- Idiomarina loihiensis (strain ATCC BAA-735 / DSM 15497 / L2-TR): dnaE2 (Q5QUT9)
- Invertebrate iridescent virus 3 (IIV-3) (Mosquito iridescent virus): IIV3-120R (Q196U0)
- Invertebrate iridescent virus 6 (IIV-6) (Chilo iridescent virus): DPOL (Q9QSK2)
- Jembrana disease virus (JDV): gag-pol (Q82851)
- Kluyveromyces lactis (strain ATCC 8585 / CBS 2359 / DSM 70799 / NBRC 1267 / NRRL Y-1140 / WM37) (Yeast) (Candida sphaerica): RF1 (P09804), P05468, POL2 (Q6CUS7)
- Koala retrovirus (KoRV): pro-pol (Q9TTC1)
- Komagataella pastoris (Yeast) (Pichia pastoris): MIP1 (Q01941)
- Lacticaseibacillus paracasei (strain ATCC 334 / BCRC 17002 / CCUG 31169 / CIP 107868 / KCTC 3260 / NRRL B-441) (Lactobacillus paracasei): polC (Q038M0)
- Lactiplantibacillus plantarum (strain ATCC BAA-793 / NCIMB 8826 / WCFS1) (Lactobacillus plantarum): polC (Q88VK2), dinB (Q88V07)
- Lactococcus lactis subsp. cremoris (strain MG1363): polA (O32801), dnaN (O54376), dinB (A2RNH9)
- Lactococcus lactis subsp. cremoris (strain SK11): dinB (Q02WA3)
